MNXR184046: reaction in the MetaNetX namespace

Reaction: 4alpha-carboxy-ergosta-7,24(24(1))-dien-3beta-ol + 6 FERRICYTOCHROME-B5 + 4 H2O = 24-methylidenelophenol + 6 FERROCYTOCHROME-B5 + 3 O2
Not balanced or not checked.
Compounds:
- 4alpha-carboxy-ergosta-7,24(24(1))-dien-3beta-ol (MNXM10249; chebi:142850), C29H45O3, charge -1, SMILES C=C(CC[C@@H](C)[C@H]1CC[C@H]2C3=CC[C@H]4[C@H](C(=O)[O-])[C@@H](O)CC[C@]4(C)[C@H]3CC[C@]12C)C(C)C
- FERRICYTOCHROME-B5 (MNXM726595; seedM:cpd27029), C34H30FeN4O4*, charge -1, SMILES [*][Fe-]123N4C5=CC6=C(C=C)C(C)=C(C=C7C(C)=C(CCC(=O)[O-])C(=[N+]71)[CH+]C1=C(CCC(=O)[O-])C(C)=C(C=C4C(C=C)=C5C)N12)N63
- H2O (WATER; mnx:WATER), H2O, charge 0, SMILES [H]O[H]
- 24-methylidenelophenol (MNXM1371336; chebi:29107), C29H48O, charge 0, SMILES C=C(CC[C@@H](C)[C@H]1CC[C@H]2C3=CC[C@H]4[C@H](C)[C@@H](O)CC[C@]4(C)[C@H]3CC[C@]12C)C(C)C
- FERROCYTOCHROME-B5 (MNXM726613; seedM:cpd27031), C34H30FeN4O4*, charge -2, SMILES [*][Fe-2]123N4C5=CC6=C(C=C)C(C)=C(C=C7C(C)=C(CCC(=O)[O-])C(=[N+]71)[CH+]C1=C(CCC(=O)[O-])C(C)=C(C=C4C(C=C)=C5C)N12)N63
- O2 (MNXM735438; chebi:15379), O2, charge 0, SMILES O=O
EC numbers: 1.14.18.M4

The same reaction in each source database:
- ModelSEED rxn41425: 3 O2 + 5 H+ + 24-Methylene lophenol + 6 FERROCYTOCHROME-B5 = 4 H2O + 4alpha-carboxy-ergosta-7,24(241)-dien-3beta-ol + 6 FERRICYTOCHROME-B5
